PDLIM5-TUBB2A complex
Homo sapiens, CORUM

The beta-tubulin TUBB2A was found to interact with PDLIM5, a PDZ and LIM domain protein (PMID: 26496610).

Functions: PDZ domain binding; LIM domain binding; alpha-tubulin binding
Disease: De novo mutations in the beta-tubulin gene TUBB2A cause simplified gyral patterning and infantile-onset epilepsy (PMID: 24702957).
Cell line: HeLa cells
Purification: western blot; fluorescence microscopy; Identification by mass spectrometry
Reference: PMID 26496610

Subunits (2):
- TUBB2A (tubulin beta 2A class IIa): Tubulin beta-2A chain
- PDLIM5 (PDZ and LIM domain 5): PDZ and LIM domain protein 5
